MIR5696 (Homo sapiens): relations recorded in Comparative Toxicogenomics Database

MIR5696 is affected by 4,4'-sulfonyldiphenol [PMID 31601247]; fulvestrant [PMID 31601247].